Glutathione biosynthesis in Cronobacter sakazakii (strain ATCC BAA-894) (Enterobacter sakazakii)

Class: Sulfur metabolism

Sub-pathway: glutathione from L-cysteine and L-glutamate
Step 1 of 2: Glutamate--cysteine ligase, gene gshA (ESA_00579), UniProt A7MJ27, EC 6.3.2.2
  L-cysteine + L-glutamate + ATP = gamma-L-glutamyl-L-cysteine + ADP + phosphate + H(+) [RHEA:13285]
  Evidence for the pathway: by sequence model
